Reaction: acetate (MNXM26) + [Oxidized NADPH---hemoprotein reductase] (MNXM729103) + androst-4-ene-3,17-dione (MNXM730402) + H2O (WATER) = [Reduced NADPH---hemoprotein reductase] (MNXM728239) + 17alpha-hydroxyprogesterone (MNXM730450) + O2 (MNXM735438)
Not balanced or not checked.
Compounds:
- acetate (MNXM26; chebi:30089), C2H3O2, charge -1, SMILES CC(=O)[O-]
- [Oxidized NADPH---hemoprotein reductase] (MNXM729103; keggC:C03161)
- androst-4-ene-3,17-dione (MNXM730402; chebi:16422), C19H26O2, charge 0, SMILES C[C@]12CCC(=O)C=C1CC[C@@H]1[C@@H]2CC[C@]2(C)C(=O)CC[C@@H]12
- H2O (WATER; mnx:WATER), H2O, charge 0, SMILES [H]O[H]
- [Reduced NADPH---hemoprotein reductase] (MNXM728239; keggC:C03024)
- 17alpha-hydroxyprogesterone (MNXM730450; chebi:17252), C21H30O3, charge 0, SMILES CC(=O)[C@@]1(O)CC[C@H]2[C@@H]3CCC4=CC(=O)CC[C@]4(C)[C@H]3CC[C@@]21C
- O2 (MNXM735438; chebi:15379), O2, charge 0, SMILES O=O

The same reaction in each source database:
- KEGG: 17alpha-Hydroxyprogesterone + [Reduced NADPH---hemoprotein reductase] + Oxygen <=> Androstenedione + Acetate + [Oxidized NADPH---hemoprotein reductase] + H2O

Names: 17alpha-hydroxyprogesterone,NADPH---hemoprotein reductase:oxygen oxidoreductase (17alpha-hydroxylating, acetate-releasing); 17alpha-hydroxyprogesterone deacetylase
EC numbers: 1.14.14.32 (17alpha-hydroxyprogesterone deacetylase)
Source identifiers: KEGG R08518
MetaNetX MNXR112060
